Organism: Homo sapiens
Source: UniProt tissue, tissue

Members (3):
1. ATXN8OS, CBR4, CHI3L1

Category: Muscle tissues